Difenoxin
KEGG drug group DG03054

## Class
- Neuropsychiatric agent
- DG01564  Opioid receptor agonist
- DG01563  mu-Opioid receptor agonist

## Members
- D03809  Difenoxin (USAN/INN)
- D11583  Difenoxin hydrochloride

## Comment
- ATC code: A07DA04
